Organism: Yersinia pseudotuberculosis serotype O:1b (strain IP 31758)

Member: Glycerol-3-phosphate dehydrogenase [NAD(P)+], gene gpsA (YpsIP31758_0079), UniProt A7FCV2, EC 1.1.1.94
  dihydroxyacetone phosphate + NADH + H(+) => sn-glycerol 3-phosphate + NAD(+) [RHEA:11092]
  dihydroxyacetone phosphate + NADPH + H(+) => sn-glycerol 3-phosphate + NADP(+) [RHEA:11096]
  Location: Cytoplasm
  Function: Catalyzes the reduction of the glycolytic intermediate dihydroxyacetone phosphate (DHAP) to sn-glycerol 3-phosphate (G3P), the key precursor for phospholipid synthesis.
  Evidence for the pathway: by sequence model

Pathway: glycerophospholipid metabolism (membrane lipid metabolism) in Yersinia pseudotuberculosis serotype O:1b (strain IP 31758).
